Summary of the transforming growth factor B (TGFB) signaling pathway and mutations causing connective tissue disorders
TGF-β Family Signaling in Connective Tissue and Skeletal Diseases. Elena Gallo MacFarlane, et al. Cold Spring Harb Perspect Biol. 2017 Nov;9(11):a022269. PMC5666637, F2

Summary of the transforming growth factor β (TGF-β) signaling pathway and mutations causing connective tissue disorders. TGF-β molecules (TGF-β1, -β2, and -β3) are secreted in latent forms that are unable to interact with the receptors. In the latent form, dimeric TGF-β molecules are noncovalently associated with dimeric latency-associated peptides (LAPs), which are made from the same gene as the corresponding TGF-β molecule. This complex, which is referred to as the small latent complex (SLC), is then covalently linked by disulfide bonds to a member of the latent TGF-β binding protein (LTBP) family, to form the larger complex called large latent complex (LLC). The LLC complex interacts noncovalently with various components of the extrcellular matrix (ECM), including fibrillin microfibrils and integrins, the major adhesion molecule linking cells to the ECM. Both fibrillin and TGF-β (TGF-β1 and -β3, but not TGF-β2) contain an arginine-glycine-aspartic acid (RGD) domain that can bind integrin molecules. Cross talk between LTBP, fibrillin, and integrins is thought to be critical for proper localization, sequestration, and conversion of latent TGF-β to active TGF-β. Once activated, dimeric TGF-β binds to a tetrameric receptor complex formed by two type I (TβRI) and type II (TβRII) receptor subunits, leading to direct phosphorylation of R-Smads (Smad2 or Smad3), complex formation with co-Smad (Smad4), and induction or repression of target gene expression. Heterozygous inactivating mutations in both “positive” and “negative” regulators of this pathway have been identified as the cause of genetic disorders that are characterized by pathological alterations in the connective tissue due to misregulated expression of TGF-β gene targets (i.e., tissue metalloproteinases, collagen, integrins, and several other ECM components). The syndromes associated with these mutations, and the human gene mutated in each condition, are highlighted in yellow.

Automatic matches of the figure's words to Homo sapiens gene names (unchecked): TGFB2, TGFB3, SMAD2, SKI, SMAD3, SMAD4
